Caption: The mechanism roadmap of nitroglycerin-induced migraine rats. NO, nitric oxide; SP, substance P; CGRP, calcitonin gene-related peptide; PKC, protein kinase C; cGMP, cyclic guanosine monophosphate; PKG, protein kinase G; s-GC, Soluble guanylyl cyclase; GS, (RefSeq) G protein subunit alpha L; CREB, cyclic adenosine monophosphate response element binding factor.
Paper: Emodin Interferes With Nitroglycerin-Induced Migraine in Rats Through CGMP-PKG Pathway. Shuding Sun, et al. Front Pharmacol. 2021;12:758026. PMC8563583, F7
Pathway figure: Emodin Interferes With Nitroglycerin-Induced Migraine in Rats Through CGMP-PKG Pathway
